MNXR167547: reaction in the MetaNetX namespace

Reaction: diphosphate (MNXM11) + a fatty acyl-CoA (MNXM1371183) + AMP (MNXM728294) = a fatty acid (MNXM1371144) + ATP (MNXM3) + CoA (MNXM727276)
Not balanced or not checked.

The same reaction in each source database:
- Rhea 38883: a fatty acid + ATP + CoA = a fatty acyl-CoA + AMP + diphosphate
